Butanoate Metabolism in an unnamed organism
Subsystem of  (BioModels MODEL2408040001), a genome-scale metabolic model of an unnamed organism. It holds 3 reactions and 5 genes.

1. (R)-3-Hydroxybutanoate:NAD+ oxidoreductase, EC 1.1.1.30
   NAD+ + (R)-3-Hydroxybutanoate ⇌ H+ + NADH + Acetoacetate  (cytoplasm)
   Genes: SCO1012

2. Acetoacetyl-CoA:acetate CoA-transferase, EC 6.2.1.16
   CoA + ATP + Acetoacetate → AMP + Diphosphate + Acetoacetyl-CoA  (cytoplasm)
   Genes: SCO1393

3. isobutyryl-CoA mutase (irreversible), EC 5.4.99.13
   Isobutyryl-CoA → Butanoyl-CoA  (cytoplasm)
   Genes: SCO5415 and (SCO4800 or SCO6833)